Enzyme: zeatin reductase
EC 1.3.1.69
Class: Oxidoreductases > Acting on the CH-CH group of donors > With NAD+ or NADP+ as acceptor
Systematic name: dihydrozeatin:NADP+ oxidoreductase

Reaction
- dihydrozeatin + NADP+ = zeatin + NADPH + H+

Reactions in KEGG
- Dihydrozeatin + NADP+ <=> Zeatin + NADPH + H+ (R05702)

Substrates
- dihydrozeatin; NADP+

Products
- zeatin; NADPH; H+

Pathways
- Zeatin biosynthesis (map00908)
- Biosynthesis of secondary metabolites (map01110)

Comment
- Previously classified erroneously as EC 1.1.1.242.

History
- EC 1.3.1.69 created 1992 as EC 1.1.1.242, transferred 2001 to EC 1.3.1.69

References
- Martin RC et al. An Enzyme Mediating the Conversion of Zeatin to Dihydrozeatin in Phaseolus Embryos. Plant Physiol 90:1630-1635 (1989) PMID:16666974
